# (2S)-2-Amino-4-{[(1R)-1-carboxy-2-(1H-imidazol-4-yl)ethyl]amino}butanoate
KEGG compound C22025
Also called: N-[(3S)-3-Amino-3-carboxypropyl]-D-histidine

Properties
  Formula: C10H16N4O4
  Exact mass: 256.1172
  Mol weight: 256.26

Reactions
  Staphylopine + NADP+ + H2O <=> (2S)-2-Amino-4-{[(1R)-1-carboxy-2-(1H-imidazol-4-yl)ethyl]amino}butanoate + Pyruvate + NADPH + H+ (R12237, EC 1.5.1.52)
  S-Adenosyl-L-methionine + D-Histidine <=> (2S)-2-Amino-4-{[(1R)-1-carboxy-2-(1H-imidazol-4-yl)ethyl]amino}butanoate + 5'-Methylthioadenosine (R12341, EC 2.5.1.152)

Pathways
  D-Amino acid metabolism (map00470)
  Metabolic pathways (map01100)

Modules
  Staphylopine biosynthesis, L-histidine => staphylopine (M00949)

Cross-references
  PubChem: 384585085
  PDB-CCD: FN6[PDBj]
